# Crlf2
Organism: Mus musculus
Protein name: Cytokine receptor-like factor 2

Ligands in cell-cell communication lists:
1. Tslp (Thymic stromal lymphopoietin): listed by CellTalkDB, ConnectomeDB2025, NicheNet v1, Yuzwa 2016; inferred from the human pair; PMID 10974032, 22915648